Putative adenosylhomocysteinase 3 (gene AHCYL2, UniProt Q96HN2, HMDBP00661, locus 7q32.1); also called AdoHcyase 3, S-adenosyl-L-homocysteine hydrolase 3, S-adenosylhomocysteine hydrolase-like protein 2

Organism: Homo sapiens
Location: Cytoplasmic
General function: Involved in adenosylhomocysteinase activity
Domains: AdoHcyase (PF05221), AdoHcyase_NAD (PF00670)

Reactions
reaction R00192 (experimental data)
reaction R04936 (experimental data)

Associated metabolites
NAD; S-Adenosylmethionine; Adenosine; S-Adenosylhomocysteine; Water; Selenohomocysteine; Se-Adenosylselenohomocysteine; Homocysteine

Pathways
Cysteine and methionine metabolism (map00270); L-homocysteine biosynthesis

Gene Ontology
Biological process: one-carbon metabolic process
Function: catalytic activity; hydrolase activity; hydrolase activity, acting on ether bonds; trialkylsulfonium hydrolase activity; adenosylhomocysteinase activity
Molecular function: nucleotide binding; adenosylhomocysteinase activity
Process: metabolic process; cellular metabolic process; one-carbon metabolic process

References
PMID 15489334, PMID 18669648, PMID 12853948, PMID 10048485